pygo2 (ZFIN:ZDB-GENE-050809-108)
GO-CAM causal activity model. Organism: Danio rerio.

Annotated activities:
- pygo2 acts causally upstream of or within embryonic viscerocranium morphogenesis [genetic interaction: PMID 30366904]
- pygo2 acts causally upstream of or within regulation of canonical Wnt signaling pathway (part of heart development) [genetic interaction: PMID 30366904]